Type: protein
Organism: Homo sapiens

Curated causal relations that act on it:
1. SAR1A (Small COPII coat GTPase SAR1A) up-regulates the quantity of [this protein] by binding; target in COPII vesicle.
  Evidence (PMID 30605680): Biogenesis of COPII vesicles is initiated by the activation of the small guanosine triphosphate (GTP)-binding protein secretion-associated Ras-related protein 1 (Sar1) at specialized subdomains of the ER, called ER exit sites (ERES) or transitional ER (tER). Membrane-bound Sar1 then recruits the inner COPII coat subcomplex, the Sec23/24 heterodimer.
2. SEC23IP (SEC23-interacting protein) up-regulates the activity of [this protein] by binding.
  Evidence (PMID 10400679; Mus musculus, brain): The results showed that the N-terminal region of p125 is important for the interaction with Sec23p. We confirmed the interaction between the two proteins by a yeast two-hybrid assay. Overexpression of p125, like that of mammalian Sec23p, caused disorganization of the endoplasmic reticulum-Golgi intermediate compartment and Golgi apparatus, suggesting its role in the early secretory pathway.
3. ULK1 (Serine/threonine-protein kinase ULK1) stabilizes [this protein] by phosphorylation at Ser186 (SCEGISKsYVFRGTK).
  Evidence (PMID 30596474; Homo sapiens, HEK-293 cell): Here, we show that the F-box protein FBXW5 targets [this protein], a component of COPII, for proteasomal degradation and that this event limits the autophagic flux in the presence of nutrients. In response to starvation, ULK1 phosphorylates [this protein] on Serine 186, preventing the interaction of [this protein] with FBXW5 and, therefore, inhibiting [this protein] degradation.
4. FBXW5 (F-box/WD repeat-containing protein 5) destabilizes [this protein] by ubiquitination.
  Evidence (PMID 30596474; Homo sapiens): SCFFBXW5 interacts with [this protein] and targets it for ubiquitylation and proteasome-mediated degradation.

Regulated entity: SEC23B
Identifier: Q15437
Protein name: Protein transport protein Sec23B